sintGEM: Selenocompound metabolism
Organism: Sungouiella intermedia
10 reactions and 9 genes.

1. methionyl-tRNA synthetase (r_0730), EC 6.1.1.10
   ATP + L-methionine + tRNA(Met) -> AMP + diphosphate + Met-tRNA(Met)  (mitochondrion)
   Genes: YGR171C [Seq_415]
   Evidence: PMID 2645139
   KEGG R03659; MetaNetX MNXR101488

2. sulfate adenylyltransferase (r_1025), EC 2.7.7.4
   ATP + H+ + sulphate -> 5'-adenylyl sulfate + diphosphate  (cytoplasm)
   Genes: YJR010W [Seq_2436]
   Evidence: PMID 197388
   KEGG R00529; MetaNetX MNXR104240

3. thioredoxin reductase (NADPH) (r_1038), EC 1.8.1.9
   H+ + NADPH + TRX1 disulphide -> NADP(+) + TRX1  (cytoplasm)
   Genes: (YHR106W [Seq_136] and YGR209C [Seq_5138]) or YHR106W [Seq_136]
   KEGG R02016; MetaNetX MNXR104766

4. 5-methyltetrahydropteroyltriglutamate-homocysteine S-methyltransferase (r_0085), EC 2.1.1.14
   5-methyltetrahydropteroyltri-L-glutamic acid + L-homocysteine -> L-methionine + tetrahydropteroyltri-L-glutamic acid  (cytoplasm)
   Genes: YER091C [Seq_4816]
   Evidence: PMID 3542720
   KEGG R04405; MetaNetX MNXR101555

5. methionyl-tRNA synthetase (r_0729), EC 6.1.1.10
   ATP + L-methionine + tRNA(Met) -> AMP + diphosphate + Met-tRNA(Met)  (cytoplasm)
   Genes: YGR264C [Seq_3633]
   Evidence: PMID 6304034
   KEGG R03659; MetaNetX MNXR101488

6. cystathionine b-lyase (r_0308), EC 4.4.1.8
   H2O + L-cystathionine -> ammonium + L-homocysteine + pyruvate  (cytoplasm)
   Genes: YGL184C [Seq_1830]
   Evidence: PMID 10922376
   MetaNetX MNXR96469

7. methionine synthase (r_0727), EC 2.1.1.14
   5-methyltetrahydrofolate + L-homocysteine -> H+ + L-methionine + THF  (cytoplasm)
   Genes: YER091C [Seq_4816]
   Evidence: PMID 16083849
   KEGG R00946; MetaNetX MNXR101481

8. cystathionine g-lyase (r_0310), EC 4.4.1.1
   H2O + L-cystathionine -> 2-oxobutanoate + ammonium + L-cysteine  (cytoplasm)
   Genes: YAL012W [Seq_878]
   Evidence: PMID 1577698
   MetaNetX MNXR97012

9. cystathionine gamma-synthase (r_0311), EC 2.5.1.48
   L-cysteine + O-acetyl-L-homoserine -> acetate + H+ + L-cystathionine  (cytoplasm)
   Genes: YML082W [Seq_2985]
   Evidence: PMID 10821189
   KEGG R03217; MetaNetX MNXR95637

10. O-succinylhomoserine lyase (L-cysteine) (r_0815), EC 4.4.1.1
   L-cysteine + O-succinyl-L-homoserine <-> H+ + L-cystathionine + succinate  (cytoplasm)
   Genes: YML082W [Seq_2985] or YAL012W [Seq_878]
   Evidence: PMID 8511969
   KEGG R03260; MetaNetX MNXR104380

Genes: YER091C, YGL184C, YAL012W, YML082W, YGR264C, YGR171C, YJR010W, YHR106W, YGR209C